EC 1.14.14.25: cholesterol 24-hydroxylase (BRENDA) (part 1 of 2)
Reaction: cholesterol + [reduced NADPH-hemoprotein reductase] + O2 = (24S)-cholest-5-ene-3beta,24-diol + [oxidized NADPH-hemoprotein reductase] + H2O
Class: Oxidoreductases > Acting on paired donors, with incorporation or reduction of molecular oxygen > With reduced flavin or flavoprotein as one donor, and incorporation of one atom of oxygen into the other donor
Synonyms: 24S-hydroxylase, CH24H, cholesterol 24-hydroxylase, cholesterol 24-monooxygenase, cholesterol 24S hydroxylase, cholesterol 24S-hydroxylase, cholesterol hydroxylase, cholesterol-24S-hydroxylase, CYP46, CYP46A, CYP46A1, cytochrome P-450 46A1, cytochrome P450 46A1, cytochrome P450 cholesterol 24-hydroxylase
KEGG pathways: Primary bile acid biosynthesis

Protein in Homo sapiens: studied in [Mast 2004, Mast 2003, Brown 2004, Ohyama 2006, Bogdanovic 2001, Shibata 2006, Luetjohann 2006, Pikuleva 2006, Fu 2009, Russell 2009, Shafaati 2009, Koelsch 2009, Fourgeux 2009, Shafaati 2010, Hudry 2010, Solomon 2009, Cartagena 2010, Tian 2010, Fourgeux 2011, Maioli 2013]; CYP46A1 (Q9Y6A2) [Russell 2000, Lund 1999, Mast 2008, Mast 2009, Liao 2011, Boussicault 2016]; gene CYP46A1 [Famer 2007]; CYP46A1 (Q9Y6A2) (gene CYP46A1) [Uto 2015, Anderson 2016]
Reaction and mechanism in Homo sapiens: cholesterol + [reduced NADPH-hemoprotein reductase] + O2 = (24S)-cholest-5-ene-3beta,24-diol + [oxidized NADPH-hemoprotein reductase] + H2O (structure-function relationship) [Pikuleva 2006]
Natural substrates and products in Homo sapiens: cholesterol + [reduced NADPH-hemoprotein reductase] + H+ + O2 -> (24S)-24-hydroxycholesterol + [oxidized NADPH-hemoprotein reductase] + H2O (initiates cholesterol degradation in the brain. In addition to the involvement in cholesterol homeostasis in the brain, this enzyme may participate in metabolism of neurosteroids and drugs that can cross the blood-brain barrier and are targeted to the central nervous system) [Mast 2003]; cholesterol + [reduced NADPH-hemoprotein reductase] + H+ + O2 -> (24S)-24-hydroxycholesterol + [oxidized NADPH-hemoprotein reductase] + H2O (24-hydroxylation represents an important pathway by which cholesterol is secreted from the brain. The enzyme contributes little to overall bile acid synthesis but is important in the turnover of cholesterol in the brain) [Russell 2000]; CYP46A1 affects the pathophysiology of Alzheimers' disease and provides insight into how polymorphisms in the CYP46A1 gene might influence the pathophysiology of this prevalent disease [Brown 2004]; regulation of cholesterol synthesis is more important for maintenance of cholesterol homeostasis in brain than is the corresponding regulation of cholesterol removal [Ohyama 2006]; cholesterol metabolism is important in Alzheimer's disease pathogenesis, the enzyme is a risk factor for Alzheimer's disease, along with cholesterol 25-hydroxylase and ATP-binding cassette transporter A1, overview [Shibata 2006]; the enzyme is a mediator of cholesterol homeostasis in the brain [Lund 1999]; cholesterol + NADPH + O2 -> (24S)-hydroxycholesterol + NADP+ + H2O (the enzyme is important in cholesterol metabolism in the brain, overview; product: the product is able to travers the blood-brain barrier, while the substrate is not, transport, and excretion of (24S)-hydroxycholesterol, oxycholesterol transport mechanisms, overview) [Luetjohann 2006]; cholesterol + NADPH + O2 -> (24S)-hydroxycholesterol + NADP+ + H2O (the enzyme is responsible for cholesterol elimination from brain, (24S)-hydroxycholesterol can cross the blood-brain barrier, enter the circulation, and then be delivered to the liver for further degradation, cholesterol metabolism, overview, CYP46A1 may participate in metabolism of neurosteroids and drugs that are targeted to the central nervous system) [Pikuleva 2006]; (24S)-hydroxycholesterol is a potent activator of the LXR receptor, CYP46A1-deficiency plays a role in the pathogenesis of this neurological disorder, such as Alzheimer's disease [Pikuleva 2006]
Natural substrates and products in Homo sapiens: cholesterol + [reduced NADPH-hemoprotein reductase] + H+ + O2 -> (24S)-24-hydroxycholesterol + [oxidized NADPH-hemoprotein reductase] + H2O (a major pathway for excretion of excess cholesterol from the brain, polymorphisms within the CYP46A1 gene are associated with Alzheimers disease incidence. The ratio between 24S-OHC and 27-OHC is of importance for the generation of amyloid in the brain, overview) [Famer 2007]; cholesterol + [reduced NADPH-hemoprotein reductase] + H+ + O2 <=> (24S)-24-hydroxycholesterol + [oxidized NADPH-hemoprotein reductase] + H2O [Mast 2008]; cholesterol + [reduced NADPH-hemoprotein reductase] + H+ + O2 -> (24S)-24-hydroxycholesterol + [oxidized NADPH-hemoprotein reductase] + H2O [Cartagena 2010, Liao 2011, Fourgeux 2011, Maioli 2013]; cholesterol + [reduced NADPH-hemoprotein reductase] + O2 -> (24S)-cholest-5-ene-3beta,24-diol + [oxidized NADPH-hemoprotein reductase] + H2O [Boussicault 2016, Uto 2015, Anderson 2016]
Substrates and products in Homo sapiens: (24S)-24-hydroxycholesterol + [reduced NADPH-hemoprotein reductase] + O2 -> 24,25-dihydroxycholesterol + [oxidized NADPH-hemoprotein reductase] + H2O [Mast 2004, Mast 2003]; (24S)-24-hydroxycholesterol + [reduced NADPH-hemoprotein reductase] + O2 -> 24,27-dihydroxycholesterol + [oxidized NADPH-hemoprotein reductase] + H2O [Mast 2004, Mast 2003]; cholesterol + [reduced NADPH-hemoprotein reductase] + H+ + O2 -> (24S)-24-hydroxycholesterol + [oxidized NADPH-hemoprotein reductase] + H2O [Mast 2004, Mast 2003, Russell 2000, Famer 2007, Russell 2009, Shafaati 2010, Hudry 2010, Solomon 2009]; the enzyme is able to carry out side chain hydroxylations of two endogenous C27-steroids with and without a double bond between C5-C6 (7R-hydroxycholesterol and cholestanol, respectively) and introduce a hydroxyl group on the steroid nucleus of the C21-steroid hormones with the C4-C5 double bond (progesterone and testosterone). P450 46A1 metabolizes xenobiotics carrying out dextromethorphan O-demethylation and N-demethylations, diclofenac 4'-hydroxylation, and phenacetin O-deethylation [Mast 2003]; cholesterol + NADPH + O2 -> (24S)-hydroxycholesterol + NADP+ + H2O [Luetjohann 2006, Pikuleva 2006]; (24S)-hydroxycholesterol + [reduced NADPH-hemoprotein reductase] + O2 -> 24,25-dihydroxycholesterol + 24,27-dihydroxycholesterol + [oxidized NADPH-hemoprotein reductase] + H2O (preferred substrate in vitro) [Pikuleva 2006]; dextromethorphan + [reduced NADPH-hemoprotein reductase] + O2 -> ? (O- and N-demethylation) [Pikuleva 2006]; diclofenac + [reduced NADPH-hemoprotein reductase] + O2 -> ? (4'-hydroxylation) [Pikuleva 2006]; CYP46A1 shows broad substrate specificity [Pikuleva 2006]; phenacetin + [reduced NADPH-hemoprotein reductase] + O2 -> ? (O-deethylation) [Pikuleva 2006]; (24S)-24-hydroxycholesterol activates alpha- and beta-secretases, while (27S)-27-hydroxycholesterol inhibits them, overview [Famer 2007]; cholesterol 3-sulfate + [reduced NADPH-hemoprotein reductase] + H+ + O2 -> (24S)-24-hydroxycholesterol 3-sulfate + [oxidized NADPH-hemoprotein reductase] + H2O [Mast 2008]; active site structure and substrate binding, overview [Mast 2008]; cholesterol + [reduced NADPH-hemoprotein reductase] + H+ + O2 -> (24S)-24-hydroxycholesterol + [oxidized NADPH-hemoprotein reductase] + H2O (cholesterol enters the enzyme through the membrane. In CYP46A1, the three putative membrane-interacting peptides in the soluble domain, 59V-K69, 77V-K94, and 217L-K231, form the entrance to the substrate access channel and represent the secondary structural elements (the A helix and beta1 sheet and F-G loop regions)) [Mast 2009]
Substrates and products in Homo sapiens: coupled assay with recombinant Rattus norvegicus NADPH cytochrome P450 oxidoreductase [Anderson 2016]
Cofactors in Homo sapiens: cytochrome P-450 [Mast 2004, Russell 2000, Lund 1999]; NADPH [Mast 2004, Mast 2003, Russell 2000, Luetjohann 2006, Pikuleva 2006, Famer 2007, Mast 2008, Mast 2009, Russell 2009, Shafaati 2010, Hudry 2010, Solomon 2009, Cartagena 2010, Liao 2011, Fourgeux 2011, Maioli 2013, Boussicault 2016, Uto 2015, Anderson 2016]; cytochrome P450 [Mast 2008]; heme [Mast 2008, Anderson 2016]
Metals and ions in Homo sapiens: Fe2+ (a heme-containing cytochrome P450 enzyme) [Mast 2008]
Activators (+) in Homo sapiens: cholesterol 3-sulfate (i.e. CH-35) [Mast 2008]; efavirenz (EFV, activates the enzyme pharmacologically as a potential target for Alzheimers disease) [Anderson 2016]; pharmaceuticals activate CYP46A1 allosterically through binding to the site on the cytosolic protein surface, which is different from the enzyme active site facing the membrane [Anderson 2016]
Inhibitors (-) in Homo sapiens: clobenpropit (complete inhibition) [Mast 2008]; thioperamide (66% inhibition) [Mast 2008]; tranylcypromine (complete inhibition) [Mast 2008]; voriconazole (binds with high affinity to CYP46A1 in vitro and efficiently inhibits CYP46A1-catalyzed cholesterol hydroxylations in the reconstituted system) [Shafaati 2010]; (3-oxa-8-azabicyclo[3.2.1]octan-8-yl)[8-(1,3-oxazol-5-yl)-6-(trifluoromethyl)imidazo[1,2-a]pyridin-3-yl]methanone [Uto 2015]; (3-oxa-8-azabicyclo[3.2.1]octan-8-yl)[8-(1,3-oxazol-5-yl)-6-(trifluoromethyl)[1,2,4]triazolo[4,3-a]pyridin-3-yl]methanone [Uto 2015]; (4-benzyl-4-hydroxypiperidin-1-yl)([2,4'-bipyridin]-3-yl)methanone [Uto 2015]; 1-[3-(3-oxa-8-azabicyclo[3.2.1]octane-8-carbonyl)-6-(trifluoromethyl)imidazo[1,2-a]pyridin-8-yl]-4H-1,2,4-triazol-1-ium [Uto 2015]; 2-[5-methyl-1-(pyridine-4-carbonyl)-5-(trifluoromethyl)-4,5-dihydro-1H-pyrazol-3-yl]benzonitrile [Uto 2015]; 8-(1,3-oxazol-5-yl)-N-phenyl-6-(trifluoromethyl)imidazo[1,2-a]pyridine-3-carboxamide [Uto 2015]; generation of a series of imidazo[1,2-a]pyridine analogues that effectively inhibit cholesterol 24-hydroxylase (CYP46A1), synthesis and evaluation, overview [Uto 2015]; N-benzyl-8-(1,3-oxazol-5-yl)-6-(trifluoromethyl)imidazo[1,2-a]pyridine-3-carboxamide [Uto 2015]; voriconazole [Uto 2015]; [6-cyclopropyl-8-(1,3-oxazol-5-yl)imidazo[1,2-a]pyridin-3-yl](3-oxa-8-azabicyclo[3.2.1]octan-8-yl)methanone [Uto 2015]; [6-fluoro-8-(1,3-oxazol-5-yl)imidazo[1,2-a]pyridin-3-yl](3-oxa-8-azabicyclo[3.2.1]octan-8-yl)methanone [Uto 2015]
Ki in Homo sapiens: 0.000011 mM for voriconazole [Shafaati 2010]
KM in Homo sapiens: Km-value of truncated enzyme forms [Mast 2004]; 0.0022 mM for (24S)-24-hydroxycholesterol (full length enzyme) [Mast 2004]; 0.0053 mM for cholesterol [Pikuleva 2006]; 0.0015 mM for (24S)-24-hydroxycholesterol (recombinant truncation mutant enzyme) [Mast 2008]; 0.0033 mM for cholesterol 3-sulfate (recombinant truncation mutant enzyme) [Mast 2008]; 0.0039 mM for (24S)-24-hydroxycholesterol (recombinant wild-type enzyme) [Mast 2008]; 0.0049 mM for cholesterol 3-sulfate (recombinant wild-type enzyme) [Mast 2008]; 0.0054 mM for cholesterol (recombinant wild-type enzyme) [Mast 2008]; 0.0077 mM for cholesterol (recombinant truncation mutant enzyme) [Mast 2008]; Michaelis-Menten kinetics [Anderson 2016]
kcat in Homo sapiens: turnover-numbers of truncated enzyme forms [Mast 2004]; 0.00117 s-1 for (24S)-24-hydroxycholesterol (full length enzyme) [Mast 2004]; 0.11 s-1 for cholesterol [Pikuleva 2006]; 0.0018 s-1 for cholesterol (recombinant wild-type enzyme) [Mast 2008]; 0.0072 s-1 for cholesterol (recombinant truncation mutant enzyme) [Mast 2008]; 0.0076 s-1 for cholesterol 3-sulfate (recombinant wild-type enzyme) [Mast 2008]; 0.0142 s-1 for (24S)-24-hydroxycholesterol (recombinant truncation mutant enzyme) [Mast 2008]; 0.0153 s-1 for (24S)-24-hydroxycholesterol (recombinant wild-type enzyme) [Mast 2008]; 0.042 s-1 for cholesterol 3-sulfate (recombinant truncation mutant enzyme) [Mast 2008]
Function in Homo sapiens: physiological function (recombinant CYP46A1 is catalytically active when associated with Escherichia coli membranes) [Mast 2009]; physiological function (CYP46A1 gene may act to modulate the course of cognitive deterioration in late life. IVS2-150 polymorphism is associated with a higher risk of cognitive deterioration in Chinese older persons. IVS3-128 CC genotype is higher in improved or stable group, suggesting a protective role. Ppolymorphisms IVS1-192 and IVS4-122 do not show any significant association with cognitive function) [Fu 2009]; physiological function (polymorphisms in the human gene are linked to neurodegenerative disorders, such as Alzheimer's disease) [Russell 2009]; metabolism (CYP46A1 gene variations (rs7157609 and rs4900442) influence the risk factor for Alzheimer's disease via an influence on brain cholesterol metabolism, especially the interaction term of both SNPs and the resulting haplotype reveal a strong association with the risk of Alzheimers disease) [Koelsch 2009]; physiological function (the rs754203 SNP in CYP46A1 is associated with a risk for primary open angle glaucoma. Frequency of the TT-genotype and T-allele in the CYP46A1 intron 2 rs754203 polymorphism is significantly higher in the population of primary open angle glaucom patients compared to control group) [Fourgeux 2009]; physiological function (selective overexpression of CYP46A1 in neurons can reduce Abeta peptides and amyloid deposits in mouse models of Alzheimer's disease when the overexpression of CYP46A1 is induced before or after the formation of amyloid plaques. Injection of adeno-associated vector encoding CYP46A1 in the cortex and hippocampus of APP23 mice before the onset of amyloid deposits markedly reduces Abeta peptides, amyloid deposits and trimeric oligomers at 12 months of age. Neuronal overexpression of CYP46A1 decreases microgliosis and astrocytosis and improves cognitive deficits in APP23 mice. AAV5-wtCYP46A1 vector injection in the cortex and hippocampus of amyloid precursor protein/presenilin 1 mice after the onset of amyloid deposits also reduces markedly the number of amyloid plaques in the hippocampus, and to a less extent in the cortex, 3 months after the injection) [Hudry 2010]; metabolism (cholesterol 24S-hydroxylase is a cholesterol metabolic enzyme with regulatory function in traumatic brain injury, overview) [Cartagena 2010]; Cyp46 is upregulated in traumatic brain injury. Membrane damage during traumatic brain injury alters the brain homeostasis of cholesterol and other lipids. Reaction product 24S-hydroxycholesterol decreases mRNA levels of the cholesterol synthesis genes HMG CoA reductase, squalene synthase, and FPP synthase but does not alter levels of the mRNA of fatty acid synthesis genes acetyl CoA carboxylase or fatty acid synthase [Cartagena 2010]
Function in Homo sapiens: physiological function (24S-hydroxycholesterol and LXR agonist TO-901317 both increase SREBP-1 mRNA levels while 24S-hydroxycholesterol decreases SREBP-2 mRNA levels, real-time PCR quantification, overview) [Cartagena 2010]; increased expression of cholesterol 24S-hydroxylase in brain results in disruption of glial glutamate transporter EAAT2 association with lipid rafts with a potential role in Alzheimers disease, overview [Tian 2010]; malfunction (a single nucleotide polymorphism the in CYP46A1 gene, designated as rs754203, is a risk factor for glaucoma. The enzyme participates to retinal ganglion cell loss under pathophysiological conditions) [Fourgeux 2011]; physiological function (CYP46A1 overexpression enhances spatial memory retention in aged female mice) [Maioli 2013]; malfunction (CYP46A1 expression levels are reduced in Huntington's disease. CYP46A1 protein levels are decreased in the putamen, but not cerebral cortex samples, of post-mortem Huntington's disease patients when compared to controls. Huntington's disease is an autosomal dominant neurodegenerative disease caused by abnormal polyglutamine expansion in huntingtin leading to degeneration of striatal neurons. Altered brain cholesterol homeostasis is implicated in Huntington's disease, with increased accumulation of cholesterol in striatal neurons yet reduced levels of cholesterol metabolic precursors) [Boussicault 2016]; physiological function (cholesterol 24-hydroxylase is the neuronal-specific and rate-limiting enzyme for cholesterol conversion to 24S-hydroxycholesterol, regulation of cholesterol homeostasis by CYP46A1) [Boussicault 2016]; malfunction (polymorphisms in the CYP46 gene and CYP46A1 enzyme dysfunction are involved in neurodegenerative disorders, such as Alzheimer's disease and Parkinson's disease. The 24(S)-hydroxycholesterol levels in cerebrospinal fluid are higher in patients with Alzheimer's disease compared to healthy control. CYP46A1 inhibition by voriconazole decreases 24S-hydroxycholesterol levels in the retina and affects cholesterol homeostasis and function in the retina) [Uto 2015]; mapping of the binding region for CYP46A1 redox partner oxidoreductase and identification of allosteric and redox partner binding sites which share a common border, by using a combination of hydrogen-deuterium exchange coupled to mass spectrometry, computational modeling, site-directed mutagenesis, and analysis of the CYP46A1 crystal structure, overview. Residues K422 and R424 are important for enzyme activity [Anderson 2016]
Function in Homo sapiens: physiological function (cholesterol 24-hydroxylase controls cholesterol elimination from the brain) [Anderson 2016]; physiological function (mechanism of CYP46A1 allostery and the pathway for the signal transmission from the P450 allosteric site to the active site, overview) [Anderson 2016]
Expression in Homo sapiens: up-regulated (gradual increase in mRNA and protein in postnatal brain) [Russell 2009]; up-regulated (marked time-dependent derepression of the expression of CYP46A1, in response to treatment with the potent histone deacetylase inhibitor trichostatin A. Treatment with 0.0005 mM trichostatin A for 48 h shows highly significant 150fold increase in CYP46A1 expression) [Shafaati 2009]; up-regulated (Cyp46 is upregulated in traumatic brain injury, specifically in microglia) [Cartagena 2010]
Localisation in Homo sapiens: cytosol (truncated enzymes are distributed at about a 1:1 ratio between the membrane fraction and the cytosol in low ionic strength buffer, when expressed in Escherichia coli) [Mast 2004]; membrane (truncated enzymes are distributed at about a 1:1 ratio between the membrane fraction and the cytosol in low ionic strength buffer, when expressed in Escherichia coli) [Mast 2004]; endoplasmic reticulum [Russell 2000, Lund 1999, Luetjohann 2006, Pikuleva 2006]; membrane [Mast 2009]; membrane (associated) [Liao 2011]; microsome [Fourgeux 2011, Anderson 2016]
Source tissue in Homo sapiens: brain [Mast 2003, Russell 2000, Mast 2008, Shafaati 2010, Solomon 2009, Liao 2011, Maioli 2013, Anderson 2016]; liver [Russell 2000, Luetjohann 2006]; astrocyte (in normal brain) [Brown 2004]; brain (in neurons and some astrocytes in the normal brain, in Alzheimer's disease the enzyme shows prominent expression in astrocytes and around amyloid plaques) [Brown 2004]; neuron (in normal brain) [Brown 2004]; brain (abnormal induction of the enzyme in patients with Alzheimers disease) [Bogdanovic 2001]; glial cell (abnormal induction of the enzyme in patients with Alzheimers disease) [Bogdanovic 2001]; brain (predominantly expressed in. The 24-hydroxylase protein is first detected in the brain of mice at birth and continues to accumulate with age) [Lund 1999]; brain (cholesterol 24-hydroxylase is expressed predominantly in the brain) [Luetjohann 2006]; neuron [Luetjohann 2006, Liao 2011, Boussicault 2016]; brain (specific) [Pikuleva 2006]; central nervous system (almost exclusive expression of gene CYP46A1) [Famer 2007]; neuroblastoma cell [Famer 2007, Cartagena 2010]; SH-SY5Y cell [Famer 2007, Shafaati 2009, Cartagena 2010]; brain (fetus, is largely confined to the brain) [Russell 2009]; SH-SY5Y cell (contains cholesterol 24-hydroxylase mRNA but does not synthesize 24S-hydroxycholesterol) [Russell 2009]; brain (greater CYP46A1 levels in the brain than in the liver) [Shafaati 2009]; liver (greater CYP46A1 levels in the brain than in the liver) [Shafaati 2009]; leukocyte [Koelsch 2009]; retina (neuronal part) [Fourgeux 2009]; astrocyte [Solomon 2009]; glial cell [Solomon 2009, Tian 2010]; brain (expression of Cyp46 in the brain is altered during normal development but is relatively stable in normal adult brain) [Cartagena 2010]; microglia [Cartagena 2010]; astrocyte (primary) [Tian 2010]; brain (quantitative RT-PCR and real-time PCR CYP46 expression analysis, overview) [Tian 2010]; brain (quantification of membrane-associated CYP46A1 in brain and retina, and analysis of tissue-dependent enzyme-product relationships, overview) [Liao 2011]; quantification of membrane-associated CYP46A1 in brain and retina, and analysis of tissue-dependent enzyme-product relationships, overview [Liao 2011]; retina [Liao 2011, Fourgeux 2011]; retina (quantification of membrane-associated CYP46A1 in brain and retina, and analysis of tissue-dependent enzyme-product relationships, overview) [Liao 2011]; retinal ganglion cell [Fourgeux 2011]; eye [Maioli 2013]
Source tissue in Homo sapiens: hippocampus [Maioli 2013]; testis [Maioli 2013]; brain (neuronal-specific CYP46A1 protein levels are decreased in the putamen, but not cerebral cortex samples, of post-mortem Huntington's disease patients when compared to controls) [Boussicault 2016]; cerebral cortex [Boussicault 2016]; putamen [Boussicault 2016]; striatum [Boussicault 2016]
Variants in Homo sapiens: four truncation mutants: all lack the N-terminal transmembrane region (residues 3 27), and, in addition, DELTA46A1 has a 4 His-tag fused to the C-terminus, HDELTA46A1 has the N-terminal 4 His-tag, HDELTA46A1DELTA has a 4 His-tag at the N-terminus and does not contain a proline-rich region at the C-terminus (residues 494 499), and DELTA46A1DELTA lacks the C-terminal proline-rich region. Truncated enzymes have moderately decreased catalytic efficiencies for either cholesterol or 24S-hydroxycholesterol or both, whereas their substrate-binding constants are either unchanged or decreased 2fold.The two forms, DELTA64A1DELTA and HDELTA46A1DELTA both lacking the C-terminal proline-rich region are good candidates for future crystallographic studies because they contain only 0.3 0.8% of high molecular weight aggregates and their catalytic efficiencies are decreased no more than 2.3fold [Mast 2004]; determination of single nucleotide polymorphisms in North American Caucasians and Caribbean Hispanic Alzheimer patients, overview [Shibata 2006]; polymorphisms within the CYP46A1 gene are associated with Alzheimers disease incidence [Famer 2007]; construction of an mutant CYP46A1, in which the first 50 N-terminal amino acid residues are deleted, and a His4 tag is added at the C-terminus. The truncation removed a 23-residue transmembrane-anchoring domain and renders this membrane P450 more soluble compared to the wild-type, overview [Mast 2008]; A1309C (destroys its heme structure, resulting in the complete lack of cholesterol 24-hydroxylase activity) [Hudry 2010]; K422A (site-directed mutagenesis, the K422A mutant retains the ability to be activated by EFV, although to a slightly lower extent than wild-type CYP46A1. The cholesterol-bound K422A mutant also shows cooperativity similar to cholesterol-bound wild-type CYP46A1. Binding to NADPH cytochrome P450 oxidoreductase is reduced compared to the wild-type) [Anderson 2016]; K94A (site-directed mutagenesis, the K94A replacement produces inactive P420 protein) [Anderson 2016]; construction of truncated enzyme mutant DELTA(3-27)CYP46A1 [Anderson 2016]; R138A (site-directed mutagenesis, binding to NADPH cytochrome P450 oxidoreductase is reduced compared to the wild-type) [Anderson 2016]; R139A (site-directed mutagenesis, binding to NADPH cytochrome P450 oxidoreductase is reduced compared to the wild-type) [Anderson 2016]; R147A (site-directed mutagenesis, binding to NADPH cytochrome P450 oxidoreductase is unaltered compared to the wild-type) [Anderson 2016]
Variants in Homo sapiens: R424A (site-directed mutagenesis, the R424A mutant shows a total loss of the ability to be activated by EFV. The R424A replacement affects EFV binding to the allosteric site and cholesterol binding to the CYP46A1 active site. Binding to NADPH cytochrome P450 oxidoreductase is reduced compared to the wild-type) [Anderson 2016]
Subunits in Homo sapiens: monomer (1 * 49000, truncated enzyme form, SDS-PAGE) [Mast 2004]; x * 56821, calculation from nucleotide sequence [Russell 2000]; x * 56842 [Russell 2000]; structure-function relationship [Pikuleva 2006]
Molecular weight in Homo sapiens: 49000 Da (1 * 49000, truncated enzyme form, SDS-PAGE) [Mast 2004]; 56821 Da (x * 56821, calculation from nucleotide sequence) [Russell 2000]; 56842 Da (x * 56842) [Russell 2000]
pH optimum in Homo sapiens: 7.2 (assay at) [Mast 2008, Anderson 2016]
Temperature optimum in Homo sapiens: 37 °C (assay at) [Mast 2008]
Crystal structure in Homo sapiens: a recombinant C-terminally His4-tagged CYP46A1 lacking the first 50 N-terminal amino acid residues, substrate-free enzyme or enzyme in complex with cholesterol 3-sulfate, X-ray diffraction structure determination and analysis at 2.4 A and 1.9 A resolution, respectively, structure modeling [Mast 2008]; analysis of the crystal structure of cholesterol sulfate-bound CYP46A1, PDB ID 2Q9F [Anderson 2016]
Cloning in Homo sapiens: expression in Escherichia coli, wild-type and trucation mutatants. All four mutants lack the N-terminal transmembrane region (residues 327), and, in addition, DELTA46A1 has a 4 His-tag fused to the C-terminus, HDELTA46A1 has the N-terminal 4 His-tag, HDELTA46A1DELTA has a 4 His-tag at the N-terminus and does not contain a proline-rich region at the C-terminus (residues 494499), and DELTA46A1DELTA lacks the C-terminal proline-rich region [Mast 2004]; expression Escherichia coli, HEK293 cells transfected with CYP46A1 [Mast 2003]; 5'-upstream region of human CYP46 gene [Ohyama 2006]; DNA and amino acid sequence determnination and analysis, determination of single nucleotide polymorphisms in North American Caucasians and Caribbean Hispanic Alzheimer patients, overview [Shibata 2006]; DNA sequence determination and analysis, located on chromosome14q32.1 [Luetjohann 2006]; expression in Escherichia coli [Pikuleva 2006]; His-tagged enzyme [Mast 2008]; full-length and truncated (DELTA2-50) CYP46A1 expressed in Escherichia coli membranes [Mast 2009]; expressed in Escherichia coli [Russell 2009]; adeno-associated vectors expressing wild-type (AAV5-wtCYP46A1) or mutated (AAV5-mtCYP46A1) CYP46A1 cDNA tagged with the hemaglutinin epitope injected in hippocampus, frontal, and parietal cortices of both hemispheres of 3-month-old APP23 mice. AAV5-wtCYP46A1 vector injection in the cortex and hippocampus of amyloid precursor protein/presenilin 1 mice. Overexpression in N2a-APP17 cells [Hudry 2010]; co-expression of human CYP46 with glial glutamate transporter EAAT2 in primary Rattus norvegicus astrocytes. Quantitative RT-PCR and real-time PCR CYP46 expression analysis [Tian 2010]; expressed in Escherichia coli GC5 cells [Liao 2011]; expressed in Mus musculus [Maioli 2013]; gene CYP46A1, expression analysis [Boussicault 2016]; gene CYP46A1, recombinant expression of wild-type full-length and mutant truncated forms of enzyme CYP46A1 in Escherichia coli [Anderson 2016]
Purification in Homo sapiens: truncated enzyme forms [Mast 2004]; partial [Mast 2003]; recombinant His-tagged enzyme by nickel affinity chromatography [Mast 2008]
Application in Homo sapiens: medicine (CYP46A1 affects the pathophysiology of AD and provides insight into how polymorphisms in the CYP46A1 gene might influence the pathophysiology of this prevalent disease) [Brown 2004]; medicine (genotyping of CYP46A1 gene polymorphisms (associated with the risk of Alzheimer's disease in Chinese)) [Fu 2009]; medicine (abnormal expression of cholesterol 24S-hydroxylase in astrocytes in Alzheimer's disease, which may limit the usefulness of the plasma marker 24S-hydroxycholesterol in this specific disease) [Solomon 2009]; medicine (restoring CYP46A1 activity in the striatum promises a therapeutic approach in Huntington's disease) [Boussicault 2016]; drug development (generation of imidazo[1,2-a]pyridine analogues that effectively inhibit cholesterol 24-hydroxylase (CYP46A1). They can be used for prophylactic treatment of neurodegenerative disorders, such as Alzheimer's disease and Parkinson's disease) [Uto 2015]; medicine (the enzyme is a potential target for Alzheimers disease as it can be activated pharmacologically by some of the marketed drugs as exemplified by efavirenz (EFV), the anti-HIV medication) [Anderson 2016]
Names used in Homo sapiens: cholesterol 24-monooxygenase [Mast 2004]; cholesterol 24S-hydroxylase [Mast 2004, Fourgeux 2009, Shafaati 2010, Cartagena 2010, Tian 2010]; CYP46 [Mast 2004, Russell 2000, Bogdanovic 2001, Solomon 2009, Cartagena 2010, Tian 2010]; CYP46A1 [Mast 2004, Brown 2004, Ohyama 2006, Luetjohann 2006, Pikuleva 2006, Mast 2008, Mast 2009, Fu 2009, Russell 2009, Shafaati 2009, Koelsch 2009, Fourgeux 2009, Shafaati 2010, Hudry 2010, Liao 2011, Maioli 2013, Boussicault 2016, Uto 2015, Anderson 2016]; cytochrome P-450 46A1 [Mast 2004]; cytochrome P450 46A1 [Mast 2003, Mast 2008, Mast 2009, Anderson 2016]; CH24H [Shibata 2006]; cholesterol 24-hydroxylase [Fu 2009]; cytochrome P450 cholesterol 24-hydroxylase [Shafaati 2009, Koelsch 2009]; cholesterol-24S-hydroxylase [Fourgeux 2011]; CYP46A [Fourgeux 2011]; 24S-hydroxylase [Maioli 2013]; cholesterol hydroxylase [Anderson 2016]

References:
[Mast 2004] Mast, N.; Andersson, U.; Nakayama, K.; Bjorkhem, I.; Pikuleva, I.A. Expression of human cytochrome P450 46A1 in Escherichia coli: effects of N- and C-terminal modifications (2004), Arch. Biochem. Biophys., 428, 99-108.
[Mast 2003] Mast, N.; Norcross, R.; Andersson, U.; Shou, M.; Nakayama, K.; Bjorkhem, I.; Pikuleva, I.A. Broad substrate specificity of human cytochrome P450 46A1 which initiates cholesterol degradation in the brain (2003), Biochemistry, 42, 14284-14292.
[Russell 2000] Russell, D.W. Oxysterol biosynthetic enzymes (2000), Biochim. Biophys. Acta, 1529, 126-135.
[Brown 2004] Brown, J.3rd.; Theisler, C.; Silberman, S.; Magnuson, D.; Gottardi-Littell, N.; Lee, J.M.; Yager, D.; Crowley, J.; Sambamurti, K.; Rahman, M.M.; Reiss, A.B.; Eckman, C.B.; Wolozin, B. Differential expression of cholesterol hydroxylases in Alzheimer's disease (2004), J. Biol. Chem., 279, 34674-34681.
[Ohyama 2006] Ohyama, Y.; Meaney, S.; Heverin, M.; Ekstrom, L.; Brafman, A.; Shafir, M.; Andersson, U.; Olin, M.; Eggertsen, G.; Diczfalusy, U.; Feinstein, E.; Bjorkhem, I. Studies on the transcriptional regulation of cholesterol 24-hydroxylase (CYP46A1): Marked insensitivity towards different regulatory axes (2006), J. Biol. Chem., 281, 3810-3820.
[Bogdanovic 2001] Bogdanovic, N.; Bretillon, L.; Lund, E.G.; Diczfalusy, U.; Lannfelt, L.; Winblad, B.; Russell, D.W.; Bjorkhem, I. On the turnover of brain cholesterol in patients with Alzheimer's disease. Abnormal induction of the cholesterol-catabolic enzyme CYP46 in glial cells (2001), Neurosci. Lett., 314, 45-48.
[Shibata 2006] Shibata, N.; Kawarai, T.; Lee, J.H.; Lee, H.S.; Shibata, E.; Sato, C.; Liang, Y.; Duara, R.; Mayeux, R.P.; St George-Hyslop, P.H.; Rogaeva, E. Association studies of cholesterol metabolism genes (CH25H, ABCA1 and CH24H) in Alzheimer's disease (2006), Neurosci. Lett., 391, 142-146.
[Lund 1999] Lund, E.G.; Guileyardo, J.M.; Russell, D.W. cDNA cloning of cholesterol 24-hydroxylase, a mediator of cholesterol homeostasis in the brain (1999), Proc. Natl. Acad. Sci. USA, 96, 7238-7243.
[Luetjohann 2006] Luetjohann, D. Cholesterol metabolism in the brain: importance of 24S-hydroxylation (2006), Acta Neurol. Scand., 114 (Suppl. 185), 33-42.
[Pikuleva 2006] Pikuleva, I.A. Cholesterol-metabolizing cytochromes P450 (2006), Drug Metab. Dispos., 34, 513-520.
[Famer 2007] Famer, D.; Meaney, S.; Mousavi, M.; Nordberg, A.; Bjoerkhem, I.; Crisby, M. Regulation of alpha- and beta-secretase activity by oxysterols: cerebrosterol stimulates processing of APP via the alpha-secretase pathway (2007), Biochem. Biophys. Res. Commun., 359, 46-50.
[Mast 2008] Mast, N.; White, M.A.; Bjorkhem, I.; Johnson, E.F.; Stout, C.D.; Pikuleva, I.A. Crystal structures of substrate-bound and substrate-free cytochrome P450 46A1, the principal cholesterol hydroxylase in the brain (2008), Proc. Natl. Acad. Sci. USA, 105, 9546-9551.
[Mast 2009] Mast, N.; Liao, W.L.; Pikuleva, I.A.; Turko, I.V. Combined use of mass spectrometry and heterologous expression for identification of membrane-interacting peptides in cytochrome P450 46A1 and NADPH-cytochrome P450 oxidoreductase (2009), Arch. Biochem. Biophys., 483, 81-89.
[Fu 2009] Fu, B.Y.; Ma, S.L.; Tang, N.L.; Tam, C.W.; Lui, V.W.; Chiu, H.F.; Lam, L.C. Cholesterol 24-hydroxylase (CYP46A1) polymorphisms are associated with faster cognitive deterioration in Chinese older persons: a two-year follow up study (2009), Int. J. Geriatr. Psychiatry, 24, 921-926.
[Russell 2009] Russell, D.W.; Halford, R.W.; Ramirez, D.M.; Shah, R.; Kotti, T. Cholesterol 24-hydroxylase: an enzyme of cholesterol turnover in the brain (2009), Annu. Rev. Biochem., 78, 1017-1040.
[Shafaati 2009] Shafaati, M.; O'Driscoll, R.; Bjoerkhem, I.; Meaney, S. Transcriptional regulation of cholesterol 24-hydroxylase by histone deacetylase inhibitors (2009), Biochem. Biophys. Res. Commun., 378, 689-694.
[Koelsch 2009] Koelsch, H.; Luetjohann, D.; Jessen, F.; Popp, J.; Hentschel, F.; Kelemen, P.; Schmitz, S.; Maier, W.; Heun, R. CYP46A1 variants influence Alzheimers disease risk and brain cholesterol metabolism (2009), Eur. Psychiatry, 24, 183-190.
[Fourgeux 2009] Fourgeux, C.; Martine, L.; Bjoerkhem, I.; Diczfalusy, U.; Joffre, C.; Acar, N.; Creuzot-Garcher, C.; Bron, A.; Bretillon, L. Primary open angle glaucoma: Association with cholesterol 24S-hydroxylase (CYP46A1) gene polymorphism and pPlasma 24-hydroxycholesterol levels (2009), Invest. Ophthalmol. Vis. Sci., 50, 5712-5717.
[Shafaati 2010] Shafaati, M.; Mast, N.; Beck, O.; Nayef, R.; Heo, G.Y.; Bjoerkhem-Bergman, L.; Lutjohann, D.; Bjoerkhem, I.; Pikuleva, I.A. The antifungal drug voriconazole is an efficient inhibitor of brain cholesterol 24S-hydroxylase (CYP46A1) in vitro and in vivo (2010), J. Lipid Res., 51, 318-323.
[Hudry 2010] Hudry, E.; Van Dam, D.; Kulik, W.; De Deyn, P.P.; Stet, F.S.; Ahouansou, O.; Benraiss, A.; Delacourte, A.; Bougneres, P.; Aubourg, P.; Cartier, N. Adeno-associated Virus gene therapy with cholesterol 24-hydroxylase reduces the amyloid pathology before or after the onset of amyloid plaques in mouse models of Alzheimers disease (2010), Mol. Ther., 18, 44-53.
[Solomon 2009] Solomon, A.; Leoni, V.; Kivipelto, M.; Besga, A.; Oksengard, A.R.; Julin, P.; Svensson, L.; Wahlund, L.O.; Andreasen, N.; Winblad, B.; Soininen, H.; Bjoerkhem, I. Plasma levels of 24S-hydroxycholesterol reflect brain volumes in patients without objective cognitive impairment but not in those with Alzheimers disease (2009), Neurosci. Lett., 462, 89-93.
[Cartagena 2010] Cartagena, C.M.; Burns, M.P.; Rebeck, G.W. 24S-hydroxycholesterol effects on lipid metabolism genes are modeled in traumatic brain injury (2010), Brain Res., 1319, 1-12.
[Tian 2010] Tian, G.; Kong, Q.; Lai, L.; Ray-Chaudhury, A.; Lin, C.L. Increased expression of cholesterol 24S-hydroxylase results in disruption of glial glutamate transporter EAAT2 association with lipid rafts: a potential role in Alzheimers disease (2010), J. Neurochem., 113, 978-989.
[Liao 2011] Liao, W.L.; Heo, G.Y.; Dodder, N.G.; Reem, R.E.; Mast, N.; Huang, S.; Dipatre, P.L.; Turko, I.V.; Pikuleva, I.A. Quantification of cholesterol-metabolizing P450s CYP27A1 and CYP46A1 in neural tissues reveals a lack of enzyme-product correlations in human retina but not human brain (2011), J. Proteome Res., 10, 241-248.
[Fourgeux 2011] Fourgeux, C.; Bron, A.; Acar, N.; Creuzot-Garcher, C.; Bretillon, L. 24S-hydroxycholesterol and cholesterol-24S-hydroxylase (CYP46A1) in the retina: from cholesterol homeostasis to pathophysiology of glaucoma (2011), Chem. Phys. Lipids, 164, 496-499.
[Maioli 2013] Maioli, S.; Bavner, A.; Ali, Z.; Heverin, M.; Ismail, M.A.; Puerta, E.; Olin, M.; Saeed, A.; Shafaati, M.; Parini, P.; Cedazo-Minguez, A.; Bjoerkhem, I. Is it possible to improve memory function by upregulation of the cholesterol 24S-hydroxylase (CYP46A1) in the brain? (2013), PLoS ONE, 8, e68534.
[Boussicault 2016] Boussicault, L.; Alves, S.; Lamaziere, A.; Planques, A.; Heck, N.; Moumne, L.; Despres, G.; Bolte, S.; Hu, A.; Pages, C.; Galvan, L.; Piguet, F.; Aubourg, P.; Cartier, N.; Caboche, J.; Betuing, S. CYP46A1, the rate-limiting enzyme for cholesterol degradation, is neuroprotective in Huntingtons disease (2016), Brain, 139, 953-970.
[Uto 2015] Uto, Y. Imidazo[1,2-a]pyridines as cholesterol 24-hydroxylase (CYP46A1) inhibitors: a patent evaluation (WO2014061676) (2015), Expert Opin. Ther. Pat., 25, 373-377.
[Anderson 2016] Anderson, K.W.; Mast, N.; Hudgens, J.W.; Lin, J.B.; Turko, I.V.; Pikuleva, I.A. Cholesterol hydroxylase CYP46A1: mapping of the allosteric site for efavirenz, a drug that stimulates enzyme activity (2016), J. Biol. Chem., 291, 11876-81186.